ACP7 (Homo sapiens): relations recorded in HumanCyc
The pairs below are inferred automatically from reactions and complexes. Any citations are for those, not for the pair itself.

ACP7 catalyses a step that precedes the step catalysed by SULT1C3; SULT1E1.
ACP7 controls consumption of phosphate monoester.
ACP7 controls production of alcohol.